OXSR1
Mus musculus, iPTMnet

Note: the organism is that of the substrates

Substrates (phosphorylation sites) (1):
- Slc12a5 (solute carrier family 12, member 5): T1029 (UniProt); T929 (UniProt); PMID 19665974
